MNXR156162: S-adenosyl-L-methionine:L-histidine Nalpha-methyltransferase

Reaction: Hercynine (MNXM1093155) + 3 S-adenosyl-L-homocysteine (MNXM1102167) = L-histidine (MNXM1107769) + 3 S-adenosyl-L-methionine (MNXM1363767)
Not balanced or not checked.

The same reaction in each source database:
- BiGG EGTD (S-adenosyl-L-methionine:L-histidine Nalpha-methyltransferase): 3 S-Adenosyl-L-homocysteine + 3 H+ + Hercynine = 3 S-Adenosyl-L-methionine + L-Histidine
